# WASH complex, variant WASH2P/WASHC2C
Organism: Homo sapiens
Complex Portal accession: CPX-1168
Also called: WASP and Scar homologue complex; SHRC; WASH regulatory complex

Acts as a nucleation-promoting factor to stimulate the Arp2/3 complex to mediate actin polymerisation and create patches of actin filaments on early endosomes that may be involved in the production and/or scission of endosomal tubules. The complex is required for the trafficking of specific proteins as actin filaments also mediate myosin-driven short-range movement of proteins within endosomal compartments. The WASH complex is recruited to endosomes by the retromer complex. WASH genes duplicated to multiple chromosomal ends during evolution, and the WASH repertoire of humans, and therefore the number of complex variants, may vary among individuals.

Properties: The complex is maintained in an inactive conformation through inter- and intramolecular interactions that can be disrupted by specific signal inputs leading to release of the inhibited VCA domain of WASH2P and subsequent activity towards Arp2/3.

Gene Ontology: early endosome membrane (GO:0031901); WASH complex (GO:0071203); regulation of Arp2/3 complex-mediated actin nucleation (GO:0034315); endosomal transport (GO:0016197)

Components:
1. WASHC5 (WASH complex subunit 5, UniProt Q12768)
2. WASHC4 (WASH complex subunit 4, UniProt Q2M389)
3. WASH2P (WAS protein family homolog 2, UniProt Q6VEQ5)
4. WASHC3 (WASH complex subunit 3, UniProt Q9Y3C0)
5. WASHC2C (WASH complex subunit 2C, UniProt Q9Y4E1)

Disease: Mental retardation, autosomal recessive 43 (MRT43): A disorder characterized by significantly below average general intellectual functioning associated with impairments in adaptive behavior and manifested during the developmental period. This condition is linked to mutation of WASHC4 protein and destabilization of the WASH complex.
hu.MAP: huMAP3_05454.1
Evidence: biological system reconstruction evidence based on inference from background scientific knowledge used in manual assertion (ECO:0005547)
References: PMID 18159949, PMID 23721880